SynGO synapse annotation of Lrrc4
GO-CAM causal activity model. Organism: Rattus norvegicus.
Rationale: LRRC4 is located at the postsynaptic side (Fig.2). Experimental description: Methods Immunoelectron microscopy. For quantitative electron microscopy, we used two immunoreacted sections from each of two rats labeled with secondary antibody to rabbit Fab fragments coupled to 10 nm gold particles (British BioCell).

Annotated activities:
1. activity of Lrrc4 [PMID 16980967]
   occurs in: postsynaptic density membrane (part of glutamatergic synapse (part of hippocampal formation)) [PMID 16980967]

Gene products: Lrrc4